npas4a (ZFIN:ZDB-GENE-060616-396)
Organism: Danio rerio
Type: Gene Ontology causal activity model

Annotated activities:
- npas4a acts causally upstream of or within blood vessel development [genetic interaction: PMID 28082451]
- npas4a acts causally upstream of or within forebrain development [mutant phenotype: PMID 25538572]